Other in Pseudomonas putida KT2440
Subsystem of iJN746, a genome-scale metabolic model of Pseudomonas putida KT2440. It holds 1 reaction and 3 genes.

1. Catalase, EC 1.11.1.21, 1.11.1.6
   2 Hydrogen peroxide -> 2 H2O + O2  (cytosol)
   Genes: katA or PP_2887 or katE